One subsystem of iECO103_1326, a genome-scale metabolic model of Escherichia coli O103:H2 str. 12009: 115 reactions and 70 genes.

reaction | equation | compartment | EC | gene rule | PMID
Silver transport out via proton antiport | Silver [cytosol] + H+ [extracellular space] => Silver [extracellular space] + H+ [cytosol] | several | - | cusC [ECO103_0577] and cusF [ECO103_0578] and cusB [ECO103_0579] and cusA [ECO103_0580] | -
Aerobactin reductase | 2 Aerobactin + FADH2 => 2 Aerobactin minus Fe3 + FAD + 2 Fe2+ + 2 H+ | cytosol | - | - | -
Aerobactin secretion (to periplasm) | Aerobactin minus Fe3 [cytosol] + H+ [periplasm] => Aerobactin minus Fe3 [periplasm] + H+ [cytosol] | several | - | - | -
Iron (Fe+2) transport out via proton antiport (periplasm) | Fe2+ [cytosol] + H+ [periplasm] => Fe2+ [periplasm] + H+ [cytosol] | several | - | fieF [ECO103_4613] | -
Iron (II) transport via ABC system (periplasm) | ATP [cytosol] + Fe2+ [periplasm] + H2O [cytosol] => ADP [cytosol] + Fe2+ [cytosol] + H+ [cytosol] + Phosphate [cytosol] | several | - | feoB [ECO103_4127] | -
Ferroxidase | 4 Fe2+ + 4 H+ + O2 => 4 Iron (Fe3+) + 2 H2O | periplasm | 1.16.3.1 | cueO [ECO103_0123] | -
Iron (III) transport via ABC system (periplasm to cytoplasm) | ATP [cytosol] + Iron (Fe3+) [periplasm] + H2O [cytosol] => ADP [cytosol] + Iron (Fe3+) [cytosol] + H+ [cytosol] + Phosphate [cytosol] | several | 3.6.3.30 | - | -
Iron (II) transport in via proton symport (periplasm) | Fe2+ [periplasm] + H+ [periplasm] => Fe2+ [cytosol] + H+ [cytosol] | several | - | mntH [ECO103_2917] | -
Iron (+2) transport in via permease (no H+) | Fe2+ [periplasm] => Fe2+ [cytosol] | several | - | ygiE [ECO103_3718] | -
Aerobactin reductase | 2 Aerobactin + Reduced FMN => 2 Aerobactin minus Fe3 + 2 Fe2+ + FMN + 2 H+ | cytosol | - | - | -
Aerobactin reductase | 2 Aerobactin + Reduced riboflavin => 2 Aerobactin minus Fe3 + 2 Fe2+ + 2 H+ + Riboflavin | cytosol | - | - | -
Aerobactin Fe-loading reaction (spontaneous) | Aerobactin minus Fe3 + Iron (Fe3+) => Aerobactin | extracellular space | - | none (spontaneous) | -
Calcium (Ca+2) transport out via proton antiport (periplasm) | Calcium [cytosol] + H+ [periplasm] => Calcium [periplasm] + H+ [cytosol] | several | - | chaA [ECO103_1321] | -
Calcium / sodium antiporter (1:1) | Calcium [cytosol] + Sodium [periplasm] <=> Calcium [periplasm] + Sodium [cytosol] | several | - | yrbG [ECO103_3943] | -
Chloride transport out via proton antiport (2:1) (periplasm) | 2 Chloride [periplasm] + H+ [cytosol] => 2 Chloride [cytosol] + H+ [periplasm] | several | - | clcA [ECO103_0155] or clcB [ECO103_1731] | -
Coprogen(Fe(III)) reductase | 2 Coprogen + FADH2 => 2 Coprogen unloaded (no Fe(III)) + FAD + 2 Fe2+ + 2 H+ | cytosol | - | - | -
Coprogen unloaded secretion | Coprogen unloaded (no Fe(III)) [cytosol] + H+ [periplasm] => Coprogen unloaded (no Fe(III)) [periplasm] + H+ [cytosol] | several | - | - | -
Coprogen unloaded secretion (extracellular) | Coprogen unloaded (no Fe(III)) [periplasm] + H+ [periplasm] => Coprogen unloaded (no Fe(III)) [extracellular space] + H+ [cytosol] | several | - | - | -
Coprogen Fe-loading reaction (spontaneaous) | Coprogen unloaded (no Fe(III)) + Iron (Fe3+) => Coprogen | extracellular space | - | none (spontaneous) | -
Coprogen(Fe(III)) reductase | 2 Coprogen + Reduced FMN => 2 Coprogen unloaded (no Fe(III)) + 2 Fe2+ + FMN + 2 H+ | cytosol | - | - | -
Coprogen(Fe(III)) reductase | 2 Coprogen + Reduced riboflavin => 2 Coprogen unloaded (no Fe(III)) + 2 Fe2+ + 2 H+ + Riboflavin | cytosol | - | - | -
Copper (Cu +1) ABC transporter (periplasm) | ATP [cytosol] + Cu+ [cytosol] + H2O [cytosol] => ADP [cytosol] + Cu+ [periplasm] + H+ [cytosol] + Phosphate [cytosol] | several | 3.6.3.54 | copA [ECO103_0460] | -
Cuprous Oxidase (Cu+1) | 4 Cu+ + 4 H+ + O2 => 4 Copper + 2 H2O | periplasm | 1.16.3 | cueO [ECO103_0123] | -
Copper transport in via permease (no H+) | Copper [periplasm] => Copper [cytosol] | several | - | ygiE [ECO103_3718] | -
Copper (Cu+2) ABC transporter (periplasm) | ATP [cytosol] + Copper [cytosol] + H2O [cytosol] => ADP [cytosol] + Copper [periplasm] + H+ [cytosol] + Phosphate [cytosol] | several | 3.6.3.4 | zntA [ECO103_4189] | -
Cyanide sulfurtransferase (periplasmic) | Hydrogen cyanide + Thiosulfate => H+ + Sulfite + Thiocyanate | periplasm | 2.8.1.1 | pspE [ECO103_1472] | -
Ferrichrome transport via ABC system (periplasm) | ATP [cytosol] + Ferrichrome [periplasm] + H2O [cytosol] => ADP [cytosol] + Ferrichrome [cytosol] + H+ [cytosol] + Phosphate [cytosol] | several | 3.6.3.34 | fhuB [ECO103_0153] and fhuC [ECO103_0151] and fhuD [ECO103_0152] | -
Ferrichrome reductase | 2 Ferrichrome + Reduced riboflavin => 2 Fe2+ + 2 Ferrichrome minus Fe(III) + 2 H+ + Riboflavin | cytosol | - | - | -
Ferrichrome (minus Fe) secretion (to periplasm) | Ferrichrome minus Fe(III) [cytosol] + H+ [periplasm] => Ferrichrome minus Fe(III) [periplasm] + H+ [cytosol] | several | - | - | -
Ferrichrome (minus Fe) secretion (to extracellular) | Ferrichrome minus Fe(III) [periplasm] + H+ [periplasm] => Ferrichrome minus Fe(III) [extracellular space] + H+ [cytosol] | several | - | - | -
Ferrichrome Fe(III)-loading reaction (spontaneous) | Iron (Fe3+) + Ferrichrome minus Fe(III) => Ferrichrome | extracellular space | - | none (spontaneous) | -
Ferrichrome reductase | FADH2 + 2 Ferrichrome => FAD + 2 Fe2+ + 2 Ferrichrome minus Fe(III) + 2 H+ | cytosol | - | - | -
Ferrichrome reductase | 2 Ferrichrome + Reduced FMN => 2 Fe2+ + 2 Ferrichrome minus Fe(III) + FMN + 2 H+ | cytosol | - | - | -
Fe-enterobactin transport via ABC system (periplasm) | ATP [cytosol] + Fe-enterobactin [periplasm] + H2O [cytosol] => ADP [cytosol] + Fe-enterobactin [cytosol] + H+ [cytosol] + Phosphate [cytosol] | several | 3.6.3.34 | fepB [ECO103_0600] and fepC [ECO103_0596] and fepD [ECO103_0598] and fepG [ECO103_0597] | -
Enterochelin Esterase (Fe containing) | Fe-enterobactin + 3 H2O => 3 2,3-dihydroxybenzoylserine + Iron (Fe3+) + 3 H+ | cytosol | - | fes [ECO103_0592] | -
Fe-enterobactin reduction (Fe(III)-unloading) | FADH2 + 2 Fe-enterobactin => 2 Enterochelin + FAD + 2 Fe2+ + 2 H+ | cytosol | - | - | -
Enterochelin Esterase | Enterochelin + 3 H2O => 3 2,3-dihydroxybenzoylserine + 3 H+ | cytosol | 3.1.1 | fes [ECO103_0592] | -
Enterobactin hydrolase | Enterochelin + H2O => 2-3-dihydroxybenzoylserine trimer | cytosol | - | fes [ECO103_0592] | -
Fe-enterobactin reduction (Fe(III)-unloading) | 2 Fe-enterobactin + Reduced FMN => 2 Enterochelin + 2 Fe2+ + FMN + 2 H+ | cytosol | - | - | -
Fe-enterobactin reduction (Fe(III)-unloading) | 2 Fe-enterobactin + Reduced riboflavin => 2 Enterochelin + 2 Fe2+ + 2 H+ + Riboflavin | cytosol | - | - | -
Enterochelin transport (secretion periplasm) | Enterochelin [periplasm] + H+ [periplasm] => Enterochelin [extracellular space] + H+ [cytosol] | several | - | tolC [ECO103_3713] | -
Enterobactin Fe(III) binding (spontaneous) | Enterochelin + Iron (Fe3+) => Fe-enterobactin | extracellular space | - | none (spontaneous) | -
FMNH2-dependent monooxygenase | Reduced FMN + Isethionic acid + O2 => FMN + Glycolaldehyde + H2O + H+ + Sulfite | cytosol | 1.14.14.5 | ssuD [ECO103_0980] | -
FMNH2-dependent monooxygenase (methanesulfonate) | Reduced FMN + Methanesulfonate + O2 => Formaldehyde + FMN + H2O + H+ + Sulfite | cytosol | 1.14.14.34, 1.14.14.5 | ssuD [ECO103_0980] | -
FMNH2-dependent monooxygenase (ethanesulfonate) | Ethanesulfonate + Reduced FMN + O2 => Acetaldehyde + FMN + H2O + H+ + Sulfite | cytosol | - | ssuD [ECO103_0980] | -
FMNH2-dependent monooxygenase (butanesulfonate) | Butanesulfonate + Reduced FMN + O2 => Butanal + FMN + H2O + H+ + Sulfite | cytosol | 1.14.14.5 | ssuD [ECO103_0980] | -
FMNH2-dependent monooxygenase (sulfoacetate) | Reduced FMN + O2 + Sulfoacetate => FMN + Glyoxylate + H2O + H+ + Sulfite | cytosol | - | ssuD [ECO103_0980] | -
Ferroxamine transport via ABC system (periplasm) | ATP [cytosol] + Generic ferrioxamine-Fe-III [periplasm] + H2O [cytosol] => ADP [cytosol] + Generic ferrioxamine-Fe-III [cytosol] + H+ [cytosol] + Phosphate [cytosol] | several | - | fhuB [ECO103_0153] and fhuC [ECO103_0151] and fhuD [ECO103_0152] | -
Ferroxamine reductase | FADH2 + 2 Generic ferrioxamine-Fe-III => FAD + 2 Fe2+ + 2 Ferroxamine minus Fe(3) + 2 H+ | cytosol | - | fhuF [ECO103_5153] | -
Ferroxamine (minus Fe3) secretion (to periplasm) | Ferroxamine minus Fe(3) [cytosol] + H+ [periplasm] => Ferroxamine minus Fe(3) [periplasm] + H+ [cytosol] | several | - | - | -
Ferroxamine (minus Fe3) secretion (to extracellular) | Ferroxamine minus Fe(3) [periplasm] + H+ [periplasm] => Ferroxamine minus Fe(3) [extracellular space] + H+ [cytosol] | several | - | - | -
Ferroxamine Fe3-loading reaction (spontaneous) | Iron (Fe3+) + Ferroxamine minus Fe(3) => Generic ferrioxamine-Fe-III | extracellular space | - | none (spontaneous) | -
Ferroxamine reductase | 2 Generic ferrioxamine-Fe-III + Reduced FMN => 2 Fe2+ + 2 Ferroxamine minus Fe(3) + FMN + 2 H+ | cytosol | - | fhuF [ECO103_5153] | -
Ferroxamine reductase | 2 Generic ferrioxamine-Fe-III + Reduced riboflavin => 2 Fe2+ + 2 Ferroxamine minus Fe(3) + 2 H+ + Riboflavin | cytosol | - | fhuF [ECO103_5153] | -
Ferric 2,3-dihydroxybenzoylserine transport via ABC system (periplasm) | ATP [cytosol] + Ferric 2,3-dihydroxybenzoylserine [periplasm] + H2O [cytosol] => ADP [cytosol] + Ferric 2,3-dihydroxybenzoylserine [cytosol] + H+ [cytosol] + Phosphate [cytosol] | several | - | fepB [ECO103_0600] and fepC [ECO103_0596] and fepD [ECO103_0598] and fepG [ECO103_0597] | -
Release of Fe(III) from ferric 2,3-dihydroxybenzoylserine | Ferric 2,3-dihydroxybenzoylserine => 2,3-dihydroxybenzoylserine + Iron (Fe3+) | cytosol | - | - | -
Ferric-dicitrate transport via ABC system (periplasm) | ATP [cytosol] + Fe(III)hydroxamate [periplasm] + H2O [cytosol] => ADP [cytosol] + Fe(III)hydroxamate [cytosol] + H+ [cytosol] + Phosphate [cytosol] | several | - | fhuB [ECO103_0153] and fhuC [ECO103_0151] and fhuD [ECO103_0152] | -
Fe(III)hydroxamate reductase | FADH2 + 2 Fe(III)hydroxamate => FAD + 2 Fe2+ + 2 Fe(III)hydoxamate, unloaded + 2 H+ | cytosol | - | - | -
Fe(III)hydroxamate unloaded secretion | Fe(III)hydoxamate, unloaded [cytosol] + H+ [periplasm] => Fe(III)hydoxamate, unloaded [periplasm] + H+ [cytosol] | several | - | - | -
Fe(III)hydroxamate unloaded secretion (extracellular) | Fe(III)hydoxamate, unloaded [periplasm] + H+ [periplasm] => Fe(III)hydoxamate, unloaded [extracellular space] + H+ [cytosol] | several | - | - | -
Fe(III) hydroxamate Fe-loading reaction (spontaneaous) | Iron (Fe3+) + Fe(III)hydoxamate, unloaded => Fe(III)hydroxamate | extracellular space | - | none (spontaneous) | -
Fe(III)hydroxamate reductase | 2 Fe(III)hydroxamate + Reduced FMN => 2 Fe2+ + 2 Fe(III)hydoxamate, unloaded + FMN + 2 H+ | cytosol | - | - | -
Fe(III)hydroxamate reductase | 2 Fe(III)hydroxamate + Reduced riboflavin => 2 Fe2+ + 2 Fe(III)hydoxamate, unloaded + 2 H+ + Riboflavin | cytosol | - | - | -
Hydrogen sulfide oxidation | Hydrogen sulfide + 2 O2 => 2 H+ + Sulfate | cytosol | - | - | -
Magnesium (Mg+2) transport in/out via proton antiport (periplasm) | 2 H+ [cytosol] + Magnesium [periplasm] <=> 2 H+ [periplasm] + Magnesium [cytosol] | several | - | - | -
Magnesium (+2) transport in via diffusion | Magnesium [periplasm] => Magnesium [cytosol] | several | - | corA [ECO103_4349] | -
Magnesium (Mg+2) ABC transporter (ubtake, periplasm) | ATP [cytosol] + H2O [cytosol] + Magnesium [periplasm] => ADP [cytosol] + H+ [cytosol] + Magnesium [cytosol] + Phosphate [cytosol] | several | 3.6.3.2 | mgtA [ECO103_5038] | -
Molybdate transport via ABC system (periplasm) | ATP [cytosol] + H2O [cytosol] + Molybdate [periplasm] => ADP [cytosol] + H+ [cytosol] + Molybdate [cytosol] + Phosphate [cytosol] | several | 3.6.3.29 | (modA [ECO103_0751] and modB [ECO103_0752] and modC [ECO103_0753]) or (cysA [ECO103_2940] and cysU [ECO103_2942] and cysW [ECO103_2941] and sbp [ECO103_4611]) or (cysA [ECO103_2940] and cysP [ECO103_2943] and cysU [ECO103_2942] and cysW [ECO103_2941]) | -
Ammonia reversible transport (periplasm) | Ammonium [periplasm] <=> Ammonium [cytosol] | several | - | amtB [ECO103_0428] (can also be spontaneous) | -
Nitrious oxide transport (diffusion) | Nitrous oxide [periplasm] <=> Nitrous oxide [cytosol] | several | - | none (spontaneous) | -
Sodium proton antiporter (H:NA is 1.5) (periplasm) | 3 H+ [periplasm] + 2 Sodium [cytosol] => 3 H+ [cytosol] + 2 Sodium [periplasm] | several | - | nhaB [ECO103_1288] | -
Sodium proton antiporter (H:NA is 2) (periplasm) | 2 H+ [periplasm] + Sodium [cytosol] => 2 H+ [cytosol] + Sodium [periplasm] | several | - | nhaA [ECO103_0018] | -
Sodium transport out via proton antiport (cytoplasm to periplasm) | H+ [periplasm] + Sodium [cytosol] => H+ [cytosol] + Sodium [periplasm] | several | - | cmr [ECO103_0886] or chaA [ECO103_1321] | -
NO transport (diffusion) | Nitric oxide [periplasm] <=> Nitric oxide [cytosol] | several | - | none (spontaneous) | -
O2 transport via diffusion (periplasm) | O2 [periplasm] <=> O2 [cytosol] | several | - | none (spontaneous) | -
Mercury (Hg+2) ABC transporter (periplasm) | ATP [cytosol] + H2O [cytosol] + Mercury charged 2 [cytosol] => ADP [cytosol] + H+ [cytosol] + Mercury charged 2 [periplasm] + Phosphate [cytosol] | several | - | zntA [ECO103_4189] | -
Mercury (Hg+2) transport out via proton antiport (periplasm) | H+ [periplasm] + Mercury charged 2 [cytosol] => H+ [cytosol] + Mercury charged 2 [periplasm] | several | - | fieF [ECO103_4613] | -
Phosphate reversible transport via symport (periplasm) | H+ [periplasm] + Phosphate [periplasm] <=> H+ [cytosol] + Phosphate [cytosol] | several | - | pitB [ECO103_3671] | -
Phosphate transport via ABC system (uptake, periplasm) | ATP [cytosol] + H2O [cytosol] + Phosphate [periplasm] => ADP [cytosol] + H+ [cytosol] + 2 Phosphate [cytosol] | several | 3.6.3.27 | pstA [ECO103_4432] and pstB [ECO103_4433] and pstC [ECO103_4431] and pstS [ECO103_4430] | -
Selenite transport via proton symport (periplasm) | H+ [periplasm] + Selenite [periplasm] => H+ [cytosol] + Selenite [cytosol] | several | - | cysA [ECO103_2940] and cysP [ECO103_2943] and cysU [ECO103_2942] and cysW [ECO103_2941] | -
Selenate glutathione reductase | 4 Reduced glutathione + 2 H+ + Selenite => Selenodiglutathione + Oxidized glutathione + 3 H2O | cytosol | - | - | -
Selenate glutathione reductase II | Selenodiglutathione + H+ + NADPH => Glutathiolselenolate + Reduced glutathione + NADP+ | cytosol | - | - | -
Selenate glutathione reductase III | Glutathiolselenolate + NADPH => Reduced glutathione + NADP+ + Selenide | cytosol | - | - | -
Arsenate reductase | Arsenate + 2 Reduced glutathione => Arsenite + Oxidized glutathione + H2O | cytosol | 1.20.4.1 | arsC [ECO103_4230] and grxB [ECO103_1109] | -
SO2 transport via diffusion (periplasm) | Sulfur dioxide [periplasm] <=> Sulfur dioxide [cytosol] | several | - | none (spontaneous) | -
Sulfate transport in via proton symport (periplasm to cytoplasm) | H+ [periplasm] + Sulfate [periplasm] => H+ [cytosol] + Sulfate [cytosol] | several | - | ychM [ECO103_1308] | -
Selenate transport via proton symport (periplasm) | 2 H+ [periplasm] + Selenate [periplasm] => 2 H+ [cytosol] + Selenate [cytosol] | several | - | cysA [ECO103_2940] and cysP [ECO103_2943] and cysU [ECO103_2942] and cysW [ECO103_2941] | -
Selenate reductase | Menaquinol 8 + Selenate => H2O + Menaquinone 8 + Selenite | cytosol | - | ynfE [ECO103_1726] and ynfF [ECO103_1727] and ynfG [ECO103_1728] and ynfH [ECO103_1729] | -
Sulfate transport via ABC system (periplasm) | ATP [cytosol] + H2O [cytosol] + Sulfate [periplasm] => ADP [cytosol] + H+ [cytosol] + Phosphate [cytosol] + Sulfate [cytosol] | several | 3.6.3.25 | (cysA [ECO103_2940] and cysP [ECO103_2943] and cysU [ECO103_2942] and cysW [ECO103_2941]) or (modA [ECO103_0751] and modB [ECO103_0752] and modC [ECO103_0753]) or (cysA [ECO103_2940] and cysU [ECO103_2942] and cysW [ECO103_2941] and sbp [ECO103_4611]) | -
Thiosulfate transport via ABC system (periplasm) | ATP [cytosol] + H2O [cytosol] + Thiosulfate [periplasm] => ADP [cytosol] + H+ [cytosol] + Phosphate [cytosol] + Thiosulfate [cytosol] | several | 3.6.3.25 | (cysA [ECO103_2940] and cysP [ECO103_2943] and cysU [ECO103_2942] and cysW [ECO103_2941]) or (cysA [ECO103_2940] and cysU [ECO103_2942] and cysW [ECO103_2941] and sbp [ECO103_4611]) | -
Tungstate transport via ABC system (periplasm) | ATP [cytosol] + H2O [cytosol] + Tungstate [periplasm] => ADP [cytosol] + H+ [cytosol] + Phosphate [cytosol] + Tungstate [cytosol] | several | 3.6.3.55 | modA [ECO103_0751] and modB [ECO103_0752] and modC [ECO103_0753] | -
Salmochelin S4 Fe III transport via ABC system periplasm | ATP [cytosol] + H2O [cytosol] + Salmochelin-S4-Fe-III [periplasm] => ADP [cytosol] + H+ [cytosol] + Phosphate [cytosol] + Salmochelin-S4-Fe-III [cytosol] | several | - | fepB [ECO103_0600] and fepC [ECO103_0596] and fepD [ECO103_0598] and fepG [ECO103_0597] | -
Salmochelin S4 Fe III binding spontaneous | Iron (Fe3+) + Salmochelin-S4 => Salmochelin-S4-Fe-III | extracellular space | - | none (spontaneous) | -
Salmochelin s2 Fe III sequestration | Iron (Fe3+) + Salmochelin-S2 => Salmochelin-S2-Fe-III | extracellular space | - | none (spontaneous) | -
Salmochelin s2 Fe III transport via ABC system periplasm | ATP [cytosol] + H2O [cytosol] + Salmochelin-S2-Fe-III [periplasm] => ADP [cytosol] + H+ [cytosol] + Phosphate [cytosol] + Salmochelin-S2-Fe-III [cytosol] | several | - | fepB [ECO103_0600] and fepC [ECO103_0596] and fepD [ECO103_0598] and fepG [ECO103_0597] | -
Cadmium (Cd+2) ABC transporter (periplasm) | ATP [cytosol] + Cadmium [cytosol] + H2O [cytosol] => ADP [cytosol] + Cadmium [periplasm] + H+ [cytosol] + Phosphate [cytosol] | several | 3.6.3.46, 3.6.3.3 | zntA [ECO103_4189] | -
Cadmium (+2) transport in via permease (no H+) | Cadmium [periplasm] => Cadmium [cytosol] | several | - | ygiE [ECO103_3718] | -
Cadmium (Cd+2) transport out via proton antiport (periplasm) | Cadmium [cytosol] + H+ [periplasm] => Cadmium [periplasm] + H+ [cytosol] | several | - | fieF [ECO103_4613] or zitB [ECO103_0740] | -
Cobalt (Co+2) ABC transporter (periplasm) | ATP [cytosol] + Co2+ [cytosol] + H2O [cytosol] => ADP [cytosol] + Co2+ [periplasm] + H+ [cytosol] + Phosphate [cytosol] | several | - | zntA [ECO103_4189] | -
Cobalt transport in via permease (no H+) | Co2+ [periplasm] => Co2+ [cytosol] | several | - | ygiE [ECO103_3718] or corA [ECO103_4349] | -
Cobalt (Co+2) transport out via proton antiport (periplasm) | Co2+ [cytosol] + H+ [periplasm] => Co2+ [periplasm] + H+ [cytosol] | several | - | zitB [ECO103_0740] or fieF [ECO103_4613] | -
Potassium transport in via proton symport (periplasm) | H+ [periplasm] + Potassium [periplasm] => H+ [cytosol] + Potassium [cytosol] | several | - | (sapD [ECO103_1455] and trkA [ECO103_4021] and trkH [ECO103_4316]) or kch [ECO103_1351] or trkD [ECO103_4411] | -
Potassium transport out via proton antiport (periplasm) | H+ [periplasm] + Potassium [cytosol] => H+ [cytosol] + Potassium [periplasm] | several | - | chaA [ECO103_1321] or cmr [ECO103_0886] or kefB [ECO103_4069] | -
Manganese (Mn+2) transport out via proton antiport (periplasm) | H+ [periplasm] + Manganese [cytosol] => H+ [cytosol] + Manganese [periplasm] | several | - | fieF [ECO103_4613] or zitB [ECO103_0740] | -
Manganese transport in via permease (no H+) | Manganese [periplasm] => Manganese [cytosol] | several | - | ygiE [ECO103_3718] | -
Nickle (Ni+2) ABC transporter (periplasm) | ATP [cytosol] + H2O [cytosol] + Nickel [cytosol] => ADP [cytosol] + H+ [cytosol] + Nickel [periplasm] + Phosphate [cytosol] | several | 3.6.3.24 | zntA [ECO103_4189] | -
Nickel (+2) transport in via permease (no H+) | Nickel [periplasm] => Nickel [cytosol] | several | - | corA [ECO103_4349] | -
Nickle (Ni+2) transport out via proton antiport (periplasm) | H+ [periplasm] + Nickel [cytosol] => H+ [cytosol] + Nickel [periplasm] | several | - | fieF [ECO103_4613] or zitB [ECO103_0740] | -
Nickel transport via ABC system (uptake, periplasm) | ATP [cytosol] + H2O [cytosol] + Nickel [periplasm] => ADP [cytosol] + H+ [cytosol] + Nickel [cytosol] + Phosphate [cytosol] | several | 3.6.3.24 | (nikA [ECO103_4196] and nikB [ECO103_4197] and nikC [ECO103_4198] and nikD [ECO103_4199] and nikE [ECO103_4200]) or mgtA [ECO103_5038] | -
Nitrite transport in via proton symport, reversible (periplasm) | H+ [periplasm] + Nitrite [periplasm] <=> H+ [cytosol] + Nitrite [cytosol] | several | - | nirC [ECO103_4086] or narK [ECO103_1328] | -
Nitrate transport in via nitrite antiport (periplasm) | Nitrite [cytosol] + Nitrate [periplasm] => Nitrite [periplasm] + Nitrate [cytosol] | several | - | narK [ECO103_1328] | -
Zinc (Zn+2) ABC transporter, efflux (periplasm) | ATP [cytosol] + H2O [cytosol] + Zinc [cytosol] => ADP [cytosol] + H+ [cytosol] + Phosphate [cytosol] + Zinc [periplasm] | several | 3.6.3.5 | zntA [ECO103_4189] | -
Zinc transport in via permease (no H+) | Zinc [periplasm] => Zinc [cytosol] | several | - | ygiE [ECO103_3718] | -
Zinc (Zn+2) transport out via proton antiport (periplasm) | H+ [periplasm] + Zinc [cytosol] => H+ [cytosol] + Zinc [periplasm] | several | - | fieF [ECO103_4613] or zitB [ECO103_0740] | -
Zinc (Zn+2) transport via ABC system (periplasm) | ATP [cytosol] + H2O [cytosol] + Zinc [periplasm] => ADP [cytosol] + H+ [cytosol] + Phosphate [cytosol] + Zinc [cytosol] | several | 3.6.3.5 | znuA [ECO103_2047] and znuB [ECO103_2049] and znuC [ECO103_2048] | -

Genes: cusC, cusF, cusB, cusA, arsC, grxB, chaA, yrbG, zntA, fieF, zitB, ygiE, clcA, clcB, corA, cueO, copA, pspE, fes, fhuB, fhuC, fhuD, fepB, fepC, fepD, fepG, tolC, fhuF, ssuD, feoB, mntH, sapD, trkA, trkH, kch, trkD, cmr, kefB, mgtA, modA, modB, modC, cysA, cysU, cysW, sbp, cysP, amtB, nikA, nikB, nikC, nikD, nikE, nirC, narK, nhaB, nhaA, pitB, pstA, pstB, pstC, pstS, ychM, ynfE, ynfF, ynfG, ynfH, znuA, znuB, znuC

Subsystem: Inorganic Ion Transport and Metabolism